SKP1 (SGD:S000002736)
Organism: Saccharomyces cerevisiae S288C
Type: Gene Ontology causal activity model

Annotated activities:
- SKP1 has DNA replication origin binding [direct assay: PMID 16421250]
- SKP1 acts in negative regulation of cytoplasmic translation (input ROK1) [mutant phenotype: PMID 26310304]
- SKP1 acts in G1/S transition of mitotic cell cycle [mutant phenotype: PMID 8706131]
- SKP1 acts in protein neddylation [genetic interaction: PMID 9531531]
- SKP1 acts in G2/M transition of mitotic cell cycle [mutant phenotype: PMID 8706131]
- SKP1 acts in SCF-dependent proteasomal ubiquitin-dependent protein catabolic process [direct assay: PMID 9346239]
- SKP1 acts in regulation of exit from mitosis [mutant phenotype: PMID 17205042]
- SKP1 acts in septin ring assembly [mutant phenotype: PMID 16330709]
- SKP1 acts in exit from mitosis [mutant phenotype: PMID 17205042]
- SKP1 acts in protein-containing complex assembly (output CBF3 complex) [direct assay: PMID 15090617]
- SKP1 acts in ubiquitin-dependent protein catabolic process [direct assay: PMID 9346239]
- SKP1 acts in kinetochore assembly [direct assay: PMID 12084919]
- SKP1 acts in vacuolar acidification [genetic interaction: PMID 11283612]
- SKP1 acts in regulation of protein-containing complex assembly [physical interaction: PMID 11283612]
- SKP1 has protein binding; input BUB1 [physical interaction: PMID 12769845]
Other statements:
- SKP1 (contributes to ubiquitin protein ligase activity) [direct assay: PMID 9346238]
- SKP1 (contributes to ubiquitin-protein transferase activity) [direct assay: PMID 9346239]
- SKP1 (located in cytoplasm) [direct assay: PMID 11080155]
- SKP1 (located in kinetochore) [author statement supported by traceable reference: PMID 12769845]
- SKP1 (located in nucleus) [direct assay: PMID 11080155]
- SKP1 (part of CBF3 complex) [genetic interaction: PMID 8706132]
- SKP1 (part of RAVE complex) [physical interaction: PMID 11283612]
- SKP1 (part of SCF ubiquitin ligase complex) [physical interaction: PMID 9346238]